Pathway: 2-deoxy-D-ribose 1-phosphate degradation
Organism: Rhizobium leguminosarum bv. trifolii (strain WSM2304)

Class: Carbohydrate degradation

Sub-pathway: D-glyceraldehyde 3-phosphate and acetaldehyde from 2-deoxy-alpha-D-ribose 1-phosphate
Step 1 of 2: Phosphopentomutase, gene deoB (Rleg2_4181), UniProt B5ZXI4, EC 5.4.2.7
  2-deoxy-alpha-D-ribose 1-phosphate = 2-deoxy-D-ribose 5-phosphate [RHEA:27658]
  alpha-D-ribose 1-phosphate = D-ribose 5-phosphate [RHEA:18793]
  Cofactors: Mn(2+)
  Location: Cytoplasm
  Evidence for the pathway: by sequence model
